Chlorophyll
Oncorhynchus mykiss, Comparative Toxicogenomics Database, MeSH D002734

Interactions in context:
- Chlorophyll inhibits the reaction [dibenzo(a,l)pyrene results in increased expression of ARNT mRNA] (PMID 22079312)
- Chlorophyll inhibits the reaction [dibenzo(a,l)pyrene results in increased expression of CD63 mRNA] (PMID 22079312)
- Chlorophyll inhibits the reaction [dibenzo(a,l)pyrene results in increased expression of CFH mRNA] (PMID 22079312)
- Chlorophyll inhibits the reaction [dibenzo(a,l)pyrene results in increased expression of CTSK mRNA] (PMID 22079312)
- Chlorophyll inhibits the reaction [dibenzo(a,l)pyrene results in increased expression of CTSS mRNA] (PMID 22079312)
- Chlorophyll inhibits the reaction [dibenzo(a,l)pyrene results in increased expression of CYP1A1 mRNA] (PMID 22079312)
- Chlorophyll inhibits the reaction [dibenzo(a,l)pyrene results in increased expression of DLAT mRNA] (PMID 22079312)
- Chlorophyll inhibits the reaction [dibenzo(a,l)pyrene results in increased expression of EEF1A1 mRNA] (PMID 22079312)
- Chlorophyll inhibits the reaction [dibenzo(a,l)pyrene results in increased expression of EGFR mRNA] (PMID 22079312)
- Chlorophyll inhibits the reaction [dibenzo(a,l)pyrene results in decreased expression of FGF6 mRNA] (PMID 22079312)
- Chlorophyll inhibits the reaction [dibenzo(a,l)pyrene results in increased expression of GAPDH mRNA] (PMID 22079312)
- [Chlorophyll co-treated with dibenzo(a,l)pyrene] results in increased expression of HAMP mRNA (PMID 22079312)
- Chlorophyll inhibits the reaction [dibenzo(a,l)pyrene results in increased expression of IFITM3 mRNA] (PMID 22079312)
- Chlorophyll inhibits the reaction [dibenzo(a,l)pyrene results in decreased expression of IGF1 mRNA] (PMID 22079312)
- [Chlorophyll co-treated with dibenzo(a,l)pyrene] results in decreased expression of LECT2 mRNA (PMID 22079312)
- Chlorophyll inhibits the reaction [dibenzo(a,l)pyrene results in increased expression of MAPK8 mRNA] (PMID 22079312)
- Chlorophyll inhibits the reaction [dibenzo(a,l)pyrene results in decreased expression of MMP mRNA] (PMID 22079312)
- Chlorophyll inhibits the reaction [dibenzo(a,l)pyrene results in increased expression of MMP9 mRNA] (PMID 22079312)
- Chlorophyll inhibits the reaction [dibenzo(a,l)pyrene results in increased expression of ONCMYK-UBA mRNA] (PMID 22079312)
- Chlorophyll inhibits the reaction [dibenzo(a,l)pyrene results in increased expression of PCNA mRNA] (PMID 22079312)
- Chlorophyll inhibits the reaction [dibenzo(a,l)pyrene results in increased expression of PLM mRNA] (PMID 22079312)
- Chlorophyll inhibits the reaction [dibenzo(a,l)pyrene results in increased expression of PSME1 mRNA] (PMID 22079312)
- Chlorophyll inhibits the reaction [dibenzo(a,l)pyrene results in increased expression of PSME2 mRNA] (PMID 22079312)
- Chlorophyll inhibits the reaction [dibenzo(a,l)pyrene results in increased expression of RHOG mRNA] (PMID 22079312)
- Chlorophyll inhibits the reaction [dibenzo(a,l)pyrene results in increased expression of SOD1 mRNA] (PMID 22079312)
- Chlorophyll inhibits the reaction [dibenzo(a,l)pyrene results in increased expression of SULT1A2 mRNA] (PMID 22079312)
- Chlorophyll inhibits the reaction [dibenzo(a,l)pyrene results in increased expression of TP53 mRNA] (PMID 22079312)
- Chlorophyll inhibits the reaction [dibenzo(a,l)pyrene results in decreased expression of VTG1 mRNA] (PMID 22079312)
